Zinc
Oryctolagus cuniculus, Comparative Toxicogenomics Database, MeSH D015032

Zinc binds to protein:
- MT2 (PMID 15182356)
- MT2A (PMID 11087412)

Zinc results in decreased folding of protein:
- CKM (PMID 18255152)

Interactions in context:
- Acetaldehyde inhibits the reaction [Zinc binds to MT2 protein] (PMID 16930132)
- Acrolein inhibits the reaction [Zinc binds to MT2 protein] (PMID 16930132)
- benzaldehyde inhibits the reaction [Zinc binds to MT2 protein] (PMID 16930132)
- butyraldehyde inhibits the reaction [Zinc binds to MT2 protein] (PMID 16930132)
- Glyceraldehyde inhibits the reaction [Zinc binds to MT2 protein] (PMID 16930132)
- Nitric Oxide inhibits the reaction [Zinc binds to MT2 protein] (PMID 15182356)
- Peroxynitrous Acid inhibits the reaction [Zinc binds to MT2 protein] (PMID 15182356)
- propionaldehyde inhibits the reaction [Zinc binds to MT2 protein] (PMID 16930132)

Effects on cell and tissue processes:
- Zinc inhibits the reaction [Adenosine Triphosphate results in increased proton transmembrane transport], in Kidney (PMID 2461097)
